Organism: Arabidopsis thaliana
Source: AGRIS AtRegNet

Targets (1):
- PAL4 (AT3G10340), phenylalanine ammonia-lyase 4: direct, PMID 25533953

Regulon: BME3 regulon
Regulator gene: AT3G54810, Plant-specific GATA-type zinc finger transcription factor family protein
